Regulator: MED26 (mediator complex subunit 26)
Species: Homo sapiens
Database: CollecTRI2
Regulator class: transcription cofactor
Content: signed links from curated resources and from text mining of abstracts (ExTRI2); counts in brackets are statements of an increase or a decrease

Targets with no sign in the literature, given a positive sign by the database's default rules (2):
- ANKRD37 (ankyrin repeat domain 37): IntAct; PMID 23746844
- MYC (MYC proto-oncogene, bHLH transcription factor): ExTRI2; PMID 32102997
